Caption: Molecular targets for MS/SS in the near future would be CD158k, JAK, phosphoinositide-3-kinase (PI3K), the mammalian target of rapamycin (mTOR), and microRNAs. IPH4102, a humanized, monoclonal antibody against CD158k, can selectively and efficiently deplete primary Sézary cells through antibody-dependent cell cytotoxicity (ADCC) and phagocytosis. Ruxolitinib, a JAK1/2 inhibitor, and Tofacitinib, a JAK 1/3 inhibitor, exhibit anti-tumor effects in CTCL cell lines in vitro. Duvelisib, an oral drug that can inhibit both PI3K-δ and PI3K-γ, has both experimental and clinical activity. Everolimus, an oral agent that targets the mTOR pathway, has clinical effect on relapsed or refractory T cell lymphomas. PF-04691502 is a recently developed drug that can inhibit both mTOR and PI3K pathways. Cobomarsen, a locked nucleic acid-modified oligonucleotide inhibitor of miR-155, inhibits miR-155 expression, reduces cell survival signaling, decreases cell proliferation, and induces apoptosis.
Paper: Clinical Guidelines and New Molecular Targets for Cutaneous Lymphomas. Makoto Sugaya. Int J Mol Sci. 2021 Oct;22(20):11079. PMC8537763, F2
Pathway figure: Clinical Guidelines and New Molecular Targets for Cutaneous Lymphomas
